Relations of Homo sapiens FADS2 in Recon X, through Pathway Commons
Pathway Commons derived these pairs by rule from the database's reactions. Any PMIDs belong to those reactions, and may not test the pair.

FADS2 catalyses a step that follows the step catalysed by ACSL1 [PMID 1346092, 7061494, 8386433, 9867867, 10548543, 11988075 and 6 more]; ACSL3; RRM1 [PMID 15907797, 17530838, 18286258]; RRM2 [PMID 15907797, 17530838, 18286258]; RRM2B [PMID 15907797, 17530838, 18286258]; SCD [PMID 14967823]; SLC27A4 [PMID 9, 2009, 10518211, 12856180, 20086080].
FADS2 catalyses a step that precedes the step catalysed by ABCD1 [PMID 1834642, 8656081, 8663162, 9684854, 11500517, 11988075 and 2 more]; ACSL1 [PMID 15292367]; CPT1A; CPT1B; CPT1C; CPT2; ELOVL4 [PMID 11138005, 15189125].
FADS2 controls consumption of (9Z,12Z,15Z,18Z,21Z)-Tetracosaheptaenoyl-CoA; alpha-linolenoyl-CoA [PMID 1346092, 8386433, 11988075, 12562861, 12713571, 19056654]; trans-2-octadecenoyl-CoA.
FADS2 controls production of (6Z,9Z,12Z,15Z)-octadecatetraenoyl-CoA [PMID 1346092, 8386433, 11988075, 12562861, 12713571, 19056654]; (6Z,9Z,12Z,15Z,18Z,21Z)-tetracosahexaenoyl-CoA; gamma-linolenoyl-CoA(4-) [PMID 9867867].